sep01240 in Staphylococcus epidermidis ATCC 12228
Subsystem of Genome-scale metabolic model of Staphylococcus epidermidis ATCC 12228 (BioModels MODEL2012220002), a genome-scale metabolic model of Staphylococcus epidermidis ATCC 12228. It holds 145 reactions and 121 genes.

1. 3-hydroxyacyl-[acyl-carrier-protein] dehydratase (n-C16:0), EC 2.3.1.-, 2.3.1.85, 2.3.1.86, 4.2.1.59, 4.2.1.61
   R-3-hydroxypalmitoyl-[acyl-carrier protein] → H2O + Trans-Hexadec-2-enoyl-[acyl-carrier protein]  (cytosol)
   Genes: NP_765252.1

2. 3-hydroxyacyl-[acyl-carrier-protein] dehydratase (n-C18:0), EC 2.3.1.-, 4.2.1.-, 4.2.1.61
   (R)-3-Hydroxyoctadecanoyl-[acyl-carrier protein] + H+ → H2O + Trans-octadec-2-enoyl-[acyl-carrier protein]  (cytosol)
   Genes: NP_765252.1

3. 3-oxoacyl-[acyl-carrier-protein] reductase (n-C10:0), EC 1.1.1.100, 2.3.1.-, 2.3.1.85, 2.3.1.86
   3-Oxodecanoyl-[acyl-carrier protein] + H+ + NADPH ⇌ (R)-3-Hydroxydecanoyl-[acyl-carrier protein] + NADP+  (cytosol)
   Genes: NP_763715.1 or NP_763879.1 or NP_764512.1

4. 3-hydroxyacyl-[acyl-carrier-protein] dehydratase (n-C10:0), EC 2.3.1.-, 2.3.1.85, 2.3.1.86, 4.2.1.58, 4.2.1.59, 4.2.1.60, 4.2.1.61
   (R)-3-Hydroxydecanoyl-[acyl-carrier protein] + 2 H+ → H2O + Trans-Dec-2-enoyl-[acyl-carrier protein]  (cytosol)
   Genes: NP_765252.1

5. 3-oxoacyl-[acyl-carrier-protein] reductase (n-C12:0), EC 1.1.1.100, 2.3.1.-, 2.3.1.85, 2.3.1.86
   3-Oxododecanoyl-[acyl-carrier protein] + NADPH ⇌ (R)-3-Hydroxydodecanoyl-[acyl-carrier protein] + NADP+  (cytosol)
   Genes: NP_763715.1 or NP_763879.1 or NP_764512.1

6. 3-hydroxyacyl-[acyl-carrier-protein] dehydratase (n-C12:0), EC 2.3.1.-, 2.3.1.85, 2.3.1.86, 4.2.1.58, 4.2.1.59, 4.2.1.60, 4.2.1.61
   (R)-3-Hydroxydodecanoyl-[acyl-carrier protein] + H+ → H2O + Trans-Dodec-2-enoyl-[acyl-carrier protein]  (cytosol)
   Genes: NP_765252.1

7. 3-oxoacyl-[acyl-carrier-protein] reductase (n-C16:1), EC 1.1.1.100
   3-oxo-cis-palm-9-eoyl-[acyl-carrier protein] + H+ + NADPH → (R)-3-hydroxy-cis-palm-9-eoyl-[acyl-carrier protein] + NADP+  (cytosol)
   Genes: NP_763715.1 or NP_763879.1 or NP_764512.1

8. 3-hydroxyacyl-[acyl-carrier-protein] dehydratase (n-C16:1), EC 4.2.1.61
   (R)-3-hydroxy-cis-palm-9-eoyl-[acyl-carrier protein] → H2O + Trans-3-cis-9-palmitoleoyl-[acyl-carrier protein]  (cytosol)
   Genes: NP_765252.1

9. 3-oxoacyl-[acyl-carrier-protein] reductase (n-C18:1), EC 1.1.1.100
   3-oxo-cis-vacc-11-enoyl-[acyl-carrier protein] + H+ + NADPH → (R)-3-hydroxy-cis-vacc-11-enoyl-[acyl-carrier protein] + NADP+  (cytosol)
   Genes: NP_763715.1 or NP_763879.1 or NP_764512.1

10. 3-hydroxyacyl-[acyl-carrier-protein] dehydratase (n-C18:1), EC 4.2.1.61
   (R)-3-hydroxy-cis-vacc-11-enoyl-[acyl-carrier protein] → H2O + Trans-3-cis-11-vacceoyl-[acyl-carrier protein]  (cytosol)
   Genes: NP_765252.1

11. 3-oxoacyl-[acyl-carrier-protein] reductase (n-C6:0), EC 1.1.1.100, 2.3.1.-, 2.3.1.85, 2.3.1.86
   3-Oxohexanoyl-[acyl-carrier protein] + 582 H+ + NADPH ⇌ (R)-3-Hydroxyhexanoyl-[acyl-carrier protein] + NADP+  (cytosol)
   Genes: NP_763715.1 or NP_763879.1 or NP_764512.1

12. 3-hydroxyacyl-[acyl-carrier-protein] dehydratase (n-C6:0), EC 2.3.1.-, 2.3.1.85, 2.3.1.86, 4.2.1.58, 4.2.1.59
   (R)-3-Hydroxyhexanoyl-[acyl-carrier protein] → H2O + Trans-Hex-2-enoyl-[acyl-carrier protein] + 582 H+  (cytosol)
   Genes: NP_765252.1

13. 3-oxoacyl-[acyl-carrier-protein] reductase (n-C8:0), EC 1.1.1.100, 2.3.1.-, 2.3.1.85, 2.3.1.86
   3-Oxooctanoyl-[acyl-carrier protein] + H+ + NADPH ⇌ (R)-3-Hydroxyoctanoyl-[acyl-carrier protein] + NADP+  (cytosol)
   Genes: NP_763715.1 or NP_763879.1 or NP_764512.1

14. 3-hydroxyacyl-[acyl-carrier-protein] dehydratase (n-C8:0), EC 2.3.1.-, 2.3.1.85, 2.3.1.86, 4.2.1.58, 4.2.1.59, 4.2.1.61
   (R)-3-Hydroxyoctanoyl-[acyl-carrier protein] → H2O + Trans-Oct-2-enoyl-[acyl-carrier protein]  (cytosol)
   Genes: NP_765252.1

15. 4-amino-4-deoxychorismate synthase, EC 2.6.1.85
   Chorismate + L-Glutamine → 4-amino-4-deoxychorismate + L-Glutamate  (cytosol)
   Genes: NP_764044.1

16. 4-aminobenzoate synthase, EC 4.1.3.38
   4-amino-4-deoxychorismate → 4-Aminobenzoate + H+ + Pyruvate  (cytosol)
   Genes: NP_764045.1

17. Dihydropteroate synthase, EC 2.5.1.15
   4-Aminobenzoate + 6-hydroxymethyl-dihydropterin pyrophosphate → Dihydropteroate + Diphosphate  (cytosol)
   Genes: NP_765824.1

18. Dihydrofolate synthase, EC 6.3.2.12, 6.3.2.17
   ATP + Dihydropteroate + L-Glutamate → ADP + 7,8-Dihydrofolate + H+ + Phosphate  (cytosol)
   Genes: NP_764893.1

19. Dihydrofolate reductase, EC 1.5.1.3
   7,8-Dihydrofolate + H+ + NADPH ⇌ NADP+ + 5,6,7,8-Tetrahydrofolate  (cytosol)
   Genes: NP_764674.1

20. Formate-tetrahydrofolate ligase, EC 6.3.4.3
   ATP + Formate + 5,6,7,8-Tetrahydrofolate → 10-Formyltetrahydrofolate + ADP + Phosphate  (cytosol)
   Genes: NP_764316.1

21. Methenyltetrahydrofolate cyclohydrolase, EC 1.5.1.15, 3.5.4.9
   10-Formyltetrahydrofolate + H+ → H2O + 5,10-Methenyltetrahydrofolate  (cytosol)
   Genes: NP_764963.1

22. Methylenetetrahydrofolate dehydrogenase (NADP), EC 1.5.1.5
   5,10-Methylenetetrahydrofolate + NADP+ ⇌ 5,10-Methenyltetrahydrofolate + NADPH  (cytosol)
   Genes: NP_764316.1

23. Glycine hydroxymethyltransferase, reversible, EC 2.1.2.1
   L-Serine + 5,6,7,8-Tetrahydrofolate ⇌ Glycine + H2O + 5,10-Methylenetetrahydrofolate  (cytosol)
   Genes: NP_765265.1

24. Glycine oxidase, EC 1.4.3.19, 1.4.3.3
   Glycine + H2O + O2 → Glyoxylate + Hydrogen peroxide + Ammonium  (cytosol)
   Genes: NP_765613.1

25. 3-methyl-2-oxobutanoate hydroxymethyltransferase, EC 2.1.2.11
   3-Methyl-2-oxobutanoate + H2O + 5,10-Methylenetetrahydrofolate → 2-Dehydropantoate + 5,6,7,8-Tetrahydrofolate  (cytosol)
   Genes: NP_765696.1

26. 2-dehydropantoate 2-reductase, EC 1.1.1.169
   2-Dehydropantoate + H+ + NADPH → NADP+ + (R)-Pantoate  (cytosol)
   Genes: NP_765564.1 or NP_765697.1

27. Pantothenate synthase, EC 6.3.2.1
   Beta-Alanine + ATP + (R)-Pantoate → AMP + H+ + (R)-Pantothenate + Diphosphate  (cytosol)
   Genes: NP_765695.1

28. Pantothenate kinase, EC 2.7.1.33
   ATP + (R)-Pantothenate → D-4'-Phosphopantothenate + ADP + H+  (cytosol)
   Genes: NP_764849.1 or NP_765283.1

29. Phosphopantothenate-cysteine ligase, EC 6.3.2.5
   D-4'-Phosphopantothenate + CTP + L-Cysteine → N-((R)-4-Phosphopantothenoyl)-L-cysteine + CMP + H+ + Diphosphate  (cytosol)
   Genes: NP_764442.1

30. Phosphopantothenoylcysteine decarboxylase, EC 4.1.1.36
   N-((R)-4-Phosphopantothenoyl)-L-cysteine + H+ → CO2 + Pantetheine 4'-phosphate  (cytosol)
   Genes: NP_764442.1

31. Pantetheine-phosphate adenylyltransferase, EC 2.7.7.3
   ATP + H+ + Pantetheine 4'-phosphate → Dephospho-CoA + Diphosphate  (cytosol)
   Genes: NP_764379.1

32. Dephospho-CoA kinase, EC 2.7.1.24
   ATP + Dephospho-CoA → ADP + CoA + H+  (cytosol)
   Genes: NP_764920.1

33. Pyruvate dehydrogenase, EC 1.2.1.-, 1.2.1.51, 1.2.4.1, 1.8.1.4, 2.3.1.12
   CoA + NAD+ + Pyruvate → Acetyl-CoA + CO2 + NADH  (cytosol)
   Genes: (NP_763632.1 and NP_764346.1) or (NP_764347.1 and NP_764348.1 and NP_764349.1)

34. B-ketoacyl synthetase (octadecanoate), EC 2.3.1.41
   Acetyl-CoA + 23 H+ + 8 Malonyl-CoA + 16 NADPH → 8 CO2 + 9 CoA + 7 H2O + 16 NADP+ + Octadecanoate (n-C18:0)  (cytosol)
   Genes: (NP_763879.1 and NP_764267.1) or (NP_764232.1 and NP_764233.1) or (NP_763879.1 and NP_765252.1 and NP_863215.1)

35. Beta-ketoacyl-ACP synthase (2), EC 2.3.1.180
   Acetyl-CoA + 2 H+ + Malonyl-[acyl-carrier protein] → Acetoacetyl-ACP + CO2 + CoA  (cytosol)
   Genes: NP_764232.1 and NP_764233.1

36. 3-oxoacyl-[acyl-carrier-protein] reductase (n-C4:0), EC 1.1.1.100
   Acetoacetyl-ACP + 580 H+ + NADPH ⇌ (3R)-3-Hydroxyacyl-[acyl-carrier protein] + NADP+  (cytosol)
   Genes: NP_763715.1 or NP_763879.1 or NP_764512.1

37. 3-hydroxyacyl-[acyl-carrier-protein] dehydratase (n-C4:0), EC 4.2.1.58
   (3R)-3-Hydroxyacyl-[acyl-carrier protein] → But-2-enoyl-[acyl-carrier protein] + H2O  (cytosol)
   Genes: NP_765252.1

38. B-ketoacyl synthetase (n-C18:1)
   Acetyl-CoA + 22 H+ + 8 Malonyl-CoA + 15 NADPH → 8 CO2 + 9 CoA + 7 H2O + 15 NADP+ + Octadecenoate (n-C18:1)  (cytosol)
   Genes: (NP_763879.1 and NP_764267.1) or (NP_764232.1 and NP_764233.1) or (NP_763879.1 and NP_765252.1 and NP_863215.1)

39. B-ketoacyl synthetase (n-C14:0), EC 2.3.1.41
   Acetyl-CoA + 17 H+ + 6 Malonyl-CoA + 12 NADPH → 6 CO2 + 7 CoA + 5 H2O + 12 NADP+ + Tetradecanoate (n-C14:0)  (cytosol)
   Genes: (NP_763879.1 and NP_764267.1) or (NP_764232.1 and NP_764233.1) or (NP_763879.1 and NP_765252.1 and NP_863215.1)

40. B-ketoacyl synthetase (n-C16:1)
   Acetyl-CoA + 19 H+ + 7 Malonyl-CoA + 13 NADPH → 7 CO2 + 8 CoA + 6 H2O + Hexadecenoate (n-C16:1) + 13 NADP+  (cytosol)
   Genes: (NP_763879.1 and NP_764267.1) or (NP_764232.1 and NP_764233.1) or (NP_763879.1 and NP_765252.1 and NP_863215.1)

41. B-ketoacyl synthetase (palmitate, n-C16:0), EC 2.3.1.41, 2.3.1.85
   Acetyl-CoA + 20 H+ + 7 Malonyl-CoA + 14 NADPH → 7 CO2 + 8 CoA + 6 H2O + Hexadecanoate (n-C16:0) + 14 NADP+  (cytosol)
   Genes: (NP_763879.1 and NP_764267.1) or (NP_764232.1 and NP_764233.1) or (NP_763879.1 and NP_765252.1 and NP_863215.1)

42. Glutamyl-tRNA synthetase, EC 6.1.1.-, 6.1.1.17, 6.1.1.24
   ATP + L-Glutamate + TRNA (Glu) → AMP + L-Glutamyl-tRNA(Glu) + Diphosphate + 2 H+  (cytosol)
   Genes: NP_763845.1

43. Glutamyl-tRNA reductase, EC 1.2.1.70
   L-Glutamyl-tRNA(Glu) + 3 H+ + NADPH → L-Glutamate 1-semialdehyde + NADP+ + TRNA (Glu)  (cytosol)
   Genes: NP_764902.1

44. Glutamate-1-semialdehyde aminotransferase, EC 5.4.3.8
   L-Glutamate 1-semialdehyde → 5-Amino-4-oxopentanoate  (cytosol)
   Genes: NP_764897.1 or NP_765103.1

45. Porphobilinogen synthase, EC 4.2.1.24
   2 5-Amino-4-oxopentanoate → H+ + 2 H2O + Porphobilinogen  (cytosol)
   Genes: NP_764898.1

46. Hydroxymethylbilane synthase, EC 2.5.1.61, 4.3.1.8
   H2O + 4 Porphobilinogen → Hydroxymethylbilane + 4 Ammonium  (cytosol)
   Genes: NP_764900.1

47. Uroporphyrinogen-III synthase, EC 4.2.1.75
   Hydroxymethylbilane → H2O + Uroporphyrinogen III  (cytosol)
   Genes: NP_764899.1

48. Uroporphyrinogen methyltransferase, EC 2.1.1.107
   2 S-Adenosyl-L-methionine + Uroporphyrinogen III → 2 S-Adenosyl-L-homocysteine + Dihydrosirohydrochlorin + H+  (cytosol)
   Genes: NP_765531.1 or NP_765733.1

49. Sirohydrochlorin dehydrogenase (NAD), EC 1.3.1.76
   Dihydrosirohydrochlorin + NAD+ → H+ + NADH + Sirohydrochlorin  (cytosol)
   Genes: NP_765732.1

50. Sirohydrochlorin ferrochelatase, EC 4.99.1.4
   Fe2+ + Sirohydrochlorin → 3 H+ + Siroheme  (cytosol)
   Genes: NP_765534.1 or NP_765732.1

51. Isoleucine transaminase, EC 2.6.1.42
   2-Oxoglutarate + L-Isoleucine ⇌ (S)-3-Methyl-2-oxopentanoate + L-Glutamate  (cytosol)
   Genes: NP_763873.1

52. Leucine transaminase, EC 2.6.1.42, 2.6.1.6, 2.6.1.67
   2-Oxoglutarate + L-Leucine ⇌ 4-Methyl-2-oxopentanoate + L-Glutamate  (cytosol)
   Genes: NP_763873.1

53. Valine transaminase, EC 2.6.1.42, 2.6.1.6
   3-Methyl-2-oxobutanoate + L-Glutamate → 2-Oxoglutarate + L-Valine  (cytosol)
   Genes: NP_763873.1

54. 2-succinyl-5-enolpyruvyl-6-hydroxy-3-cyclohexene-1-carboxylate synthase, EC 2.2.1.9
   2-Oxoglutarate + H+ + Isochorismate → 2-succinyl-5-enolpyruvyl-6-hydroxy-3-cyclohexene-1-carboxylate + CO2  (cytosol)
   Genes: NP_764299.1

55. 2-succinyl-6-hydroxy-2,4-cyclohexadiene 1-carboxylate synthase, EC 4.2.99.20
   2-succinyl-5-enolpyruvyl-6-hydroxy-3-cyclohexene-1-carboxylate → 2-Succinyl-6-hydroxy-2,4-cyclohexadiene-1-carboxylate + Pyruvate  (cytosol)
   Genes: NP_764300.1

56. O-succinylbenzoate-CoA synthase, EC 4.2.1.113, 4.2.1.-
   2-Succinyl-6-hydroxy-2,4-cyclohexadiene-1-carboxylate → H2O + O-Succinylbenzoate  (cytosol)
   Genes: NP_765018.1

57. O-succinylbenzoate-CoA ligase, EC 6.2.1.26
   ATP + CoA + O-Succinylbenzoate → AMP + Diphosphate + O-Succinylbenzoyl-CoA  (cytosol)
   Genes: NP_765019.1

58. Naphthoate synthase, EC 4.1.3.36
   O-Succinylbenzoyl-CoA → CoA + 1,4-Dihydroxy-2-naphthoate  (cytosol)
   Genes: NP_764301.1

59. 1,4-dihydroxy-2-naphthoate octaprenyltransferase
   1,4-Dihydroxy-2-naphthoate + All-trans-Octaprenyl diphosphate → 2-Demethylmenaquinone 8 + CO2 + 2 H+ + Diphosphate  (cytosol)
   Genes: NP_764296.1

60. Glutamyl-tRNA synthetase (Gln), EC 6.1.1.24
   TRNA(Gln) + ATP + L-Glutamate → L-Glutamyl-tRNA(Gln) + AMP + Diphosphate + 3 H+  (cytosol)
   Genes: NP_763845.1

61. Adenylate kinase, EC 2.7.4.3
   AMP + ATP ⇌ 2 ADP  (cytosol)
   Genes: NP_765357.1

62. Adenylate kinase (d form)
   DAMP + DATP ⇌ 2 DADP  (cytosol)
   Genes: NP_765357.1

63. Adenylosuccinate lyase, EC 4.3.2.2
   (S)-2-[5-Amino-1-(5-phospho-D-ribosyl)imidazole-4-carboxamido]succinate ⇌ 5-Amino-1-(5-Phospho-D-ribosyl)imidazole-4-carboxamide + Fumarate  (cytosol)
   Genes: NP_765148.1

64. Adenylsuccinate lyase, EC 4.3.2.2
   N6-(1,2-Dicarboxyethyl)-AMP ⇌ AMP + Fumarate  (cytosol)
   Genes: NP_765148.1

65. Fumarate dependent DHORD, EC 1.3.98.1
   (S)-Dihydroorotate + Fumarate → Orotate + Succinate  (cytosol)
   Genes: NP_765687.1

66. Orotate phosphoribosyltransferase, EC 2.4.2.10
   Orotidine 5'-phosphate + Diphosphate ⇌ Orotate + 5-Phospho-alpha-D-ribose 1-diphosphate  (cytosol)
   Genes: NP_764436.1

67. NAPRTase (rev), EC 2.4.2.11
   H+ + Nicotinate + 5-Phospho-alpha-D-ribose 1-diphosphate → Nicotinate D-ribonucleotide + Diphosphate  (cytosol)
   Genes: NP_765152.1

68. Nicotinate-nucleotide adenylyltransferase, EC 2.7.7.1, 2.7.7.18
   ATP + H+ + Nicotinate D-ribonucleotide → Deamino-NAD+ + Diphosphate  (cytosol)
   Genes: NP_764835.1

69. NAD synthase (nh3), EC 6.3.1.5, 6.3.5.1
   ATP + Deamino-NAD+ + Ammonium → AMP + H+ + NAD+ + Diphosphate  (cytosol)
   Genes: NP_765151.1

70. Nicotinic acid mononucleotide pyrophosphorylase, EC 6.3.4.21
   ATP + H2O + Nicotinate + 5-Phospho-alpha-D-ribose 1-diphosphate → ADP + Nicotinate D-ribonucleotide + Phosphate + Diphosphate  (cytosol)
   Genes: NP_765152.1

71. 5-fluorouracil phosphoribosyltransferase, EC 2.4.2.10
   5-Fluorouracil + 5-Phospho-alpha-D-ribose 1-diphosphate → 5-Fluorouridine monophosphate + Diphosphate  (cytosol)
   Genes: NP_764436.1

72. Adenylosuccinate synthase, EC 6.3.4.4
   L-Aspartate + GTP + IMP → N6-(1,2-Dicarboxyethyl)-AMP + GDP + 2 H+ + Phosphate  (cytosol)
   Genes: NP_763571.1

73. Alkaline phosphatase, EC 3.1.3.-, 3.1.3.1, 3.1.3.2
   Dihydroxyacetone phosphate + H2O → Dihydroxyacetone + Phosphate  (cytosol)
   Genes: NP_765752.1

74. Alanyl aminopeptidase (cys-gly), EC 3.4.11.1, 3.4.11.2, 3.4.11.23, 3.4.13.-, 3.4.13.18
   Cys-Gly + H2O → L-Cysteine + Glycine  (cytosol)
   Genes: NP_764191.1 or NP_764748.1 or NP_764860.1

75. Cysteine desulfurase
   L-Cysteine → L-Alanine + Sulfur  (cytosol)
   Genes: NP_764860.1

76. 8-amino-7-oxononanoate synthase, EC 2.3.1.47
   Pimeloyl-CoA + L-Alanine + H+ → 8-Amino-7-oxononanoate + CO2 + CoA  (cytosol)
   Genes: NP_763736.1

77. Adenosylmethionine-8-amino-7-oxononanoate transaminase, EC 2.6.1.62
   8-Amino-7-oxononanoate + S-Adenosyl-L-methionine ⇌ S-Adenosyl-4-methylthio-2-oxobutanoate + 7,8-Diaminononanoate  (cytosol)
   Genes: NP_763735.1

78. Dethiobiotin synthase, EC 6.3.3.3
   7,8-Diaminononanoate + ATP + CO2 → ADP + Dethiobiotin + 3 H+ + Phosphate  (cytosol)
   Genes: NP_763734.1

79. ISC Cysteine desulfuration
   L-Cysteine + IscS sulfur acceptor protein → L-Alanine + IscS with bound sulfur  (cytosol)
   Genes: NP_764860.1

80. ISC [2Fe-2S] regeneration
   [2Fe-1S] desulfurated iron-sulfur cluster + IscS with bound sulfur + IscU scaffold protein → IscS sulfur acceptor protein + IscU with bound [2Fe-2S] cluster  (cytosol)
   Genes: NP_764860.1 or (NP_764164.1 and NP_764860.1)

81. ISC [2Fe-2S] Synthesis II
   FADH2 + 2 Fe2+ + 2 IscS with bound sulfur + IscU with bound [2Fe-2S] cluster → FAD + 4 H+ + 2 IscS sulfur acceptor protein + IscU with two bound [2Fe-2S] clusters  (cytosol)
   Genes: NP_764860.1 or (NP_764164.1 and NP_764860.1)

82. ISC [4Fe-4S] Reduction
   FADH2 + IscU with two bound [2Fe-2S] clusters → FAD + IscU with bound [4Fe-4S] cluster  (cytosol)
   Genes: NP_764164.1 or NP_764860.1

83. ISC [4Fe-4S] Transfer
   IscU with bound [4Fe-4S] cluster → [4Fe-4S] iron-sulfur cluster + IscU scaffold protein  (cytosol)
   Genes: NP_764860.1 or (NP_764164.1 and NP_764189.1)

84. Lipoate synthase
   [4Fe-4S] iron-sulfur cluster + 2 S-Adenosyl-L-methionine + H+ + NAD+ + Octanoate (protein bound) → [2Fe-2S] iron-sulfur cluster + 2 5'-Deoxyadenosine + 2 Fe2+ + Lipoate (protein bound) + 2 L-Methionine + NADH  (cytosol)
   Genes: NP_764172.1

85. Ferrochelatase, EC 4.99.1.1
   Fe2+ + Protoporphyrin → 2 H+ + Protoheme  (cytosol)
   Genes: NP_765067.1

86. Methionine adenosyltransferase, EC 2.5.1.6
   ATP + H2O + L-Methionine → S-Adenosyl-L-methionine + Phosphate + Diphosphate  (cytosol)
   Genes: NP_765013.1

87. Tyrosine lyase, EC 4.1.99.19
   S-Adenosyl-L-methionine + NADPH + L-Tyrosine → P-Cresol + 5'-Deoxyadenosine + Dehydroglycine + L-Methionine + NADP+  (cytosol)
   Genes: NP_765615.1

88. Thiazole phosphate synthesis
   ATP + Dehydroglycine + 1-deoxy-D-xylulose 5-phosphate + IscS with bound sulfur + NADPH → 4-Methyl-5-(2-phosphoethyl)-thiazole + AMP + CO2 + 2 H2O + IscS sulfur acceptor protein + NADP+ + Diphosphate  (cytosol)
   Genes: NP_764860.1 or (NP_764860.1 and NP_764865.1) or (NP_764860.1 and NP_765404.1) or (NP_764860.1 and NP_765614.1) or (NP_764860.1 and NP_765404.1 and NP_765614.1)

89. Thiamine-phosphate diphosphorylase, EC 2.5.1.3
   2-Methyl-4-amino-5-hydroxymethylpyrimidine diphosphate + 4-Methyl-5-(2-phosphoethyl)-thiazole → Diphosphate + Thiamin monophosphate  (cytosol)
   Genes: NP_765245.1 or NP_765612.1

90. URFGTT, EC 2.1.1.201, 2.1.1.163
   2-Octaprenyl-6-methoxy-1,4-benzoquinone + S-Adenosyl-L-methionine → 2-Octaprenyl-3-methyl-6-methoxy-1,4-benzoquinone + S-Adenosyl-L-homocysteine + H+  (cytosol)
   Genes: NP_764713.1

91. ISC [2Fe-2S] Transfer
   IscU with bound [2Fe-2S] cluster → [2Fe-2S] iron-sulfur cluster + IscU scaffold protein  (cytosol)
   Genes: NP_764860.1 or (NP_764164.1 and NP_764189.1)

92. MoaD sulfuration (nadh, assumed)
   IscS with bound sulfur + MoaD Protein with bound AMP + NADH → AMP + IscS sulfur acceptor protein + MoaD Protein with thiocarboxylate + NAD+  (cytosol)
   Genes: NP_764860.1

93. Molybdopterin synthase
   Cyclic pyranopterin monophosphate + Cu2+ + 2 MoaD Protein with thiocarboxylate → 4 H+ + 2 MoaD Protein with carboxylate + Molybdopterin  (cytosol)
   Genes: NP_765399.1

94. Molybdopterin synthase sulfurylase
   ATP + H+ + MoaD Protein with carboxylate → MoaD Protein with bound AMP + Diphosphate  (cytosol)
   Genes: NP_764865.1 or NP_765616.1

95. Molybdopterin adenylyltransferase, EC 2.7.7.75
   ATP + H+ + Molybdopterin → Adenylated molybdopterin + Diphosphate  (cytosol)
   Genes: NP_765403.1

96. Bis-molybdenum cofactor synthase
   Molybdenum cofactor + Adenylated molybdopterin → AMP + Bis-molybdenum cofactor + Cu2+ + 2 H+  (cytosol)
   Genes: NP_765401.1

97. Molybdenum cofactor synthase
   2 H+ + Molybdate + Adenylated molybdopterin → AMP + Cu2+ + H2O + Molybdenum cofactor  (cytosol)
   Genes: NP_765401.1

98. Anthranilate synthase, EC 4.1.3.27
   Chorismate + L-Glutamine → Anthranilate + L-Glutamate + H+ + Pyruvate  (cytosol)
   Genes: (NP_764043.1 and NP_764603.1) or (NP_764603.1 and NP_764604.1)

99. Carbamoyl-phosphate synthase (glutamine-hydrolysing), EC 6.3.5.5
   2 ATP + L-Glutamine + H2O + Bicarbonate → 2 ADP + Carbamoyl phosphate + L-Glutamate + 2 H+ + Phosphate  (cytosol)
   Genes: NP_764433.1 and NP_764434.1

100. Aspartate carbamoyltransferase, EC 2.1.3.2
   L-Aspartate + Carbamoyl phosphate → N-Carbamoyl-L-aspartate + H+ + Phosphate  (cytosol)
   Genes: NP_764431.1

101. Dihydroorotase, EC 3.5.2.3
   (S)-Dihydroorotate + H2O ⇌ N-Carbamoyl-L-aspartate + H+  (cytosol)
   Genes: NP_764432.1

102. Cyclic pyranopterin monophosphate synthase, EC 4.1.99.18
   GTP + H2O → Cyclic pyranopterin monophosphate + Diphosphate  (cytosol)
   Genes: NP_765396.1 or NP_765402.1 or (NP_765396.1 and NP_765402.1)

103. CTP synthase  NH3, EC 6.3.4.2
   ATP + Ammonium + UTP → ADP + CTP + 2 H+ + Phosphate  (cytosol)
   Genes: NP_765280.1

104. D amino acid oxidase, EC 1.4.3.19, 1.4.3.3
   D-Alanine + H2O + O2 → Hydrogen peroxide + Ammonium + Pyruvate  (cytosol)
   Genes: NP_765613.1

105. 3,4-Dihydroxy-2-butanone-4-phosphate synthase, EC 4.1.99.12
   D-Ribulose 5-phosphate → 3,4-dihydroxy-2-butanone 4-phosphate + Formate + H+  (cytosol)
   Genes: NP_764994.1

106. Riboflavin synthase, EC 2.5.1.78, 2.5.1.9
   4-(1-D-Ribitylamino)-5-aminouracil + 3,4-dihydroxy-2-butanone 4-phosphate → 6,7-Dimethyl-8-(1-D-ribityl)lumazine + 2 H2O + Phosphate  (cytosol)
   Genes: NP_764995.1

107. Riboflavin synthase, EC 2.5.1.9
   2 6,7-Dimethyl-8-(1-D-ribityl)lumazine → 4-(1-D-Ribitylamino)-5-aminouracil + Riboflavin  (cytosol)
   Genes: NP_764993.1

108. Riboflavin kinase, EC 2.7.1.26
   ATP + Riboflavin → ADP + FMN + H+  (cytosol)
   Genes: NP_764504.1

109. FMN adenylyltransferase, EC 2.7.7.2
   ATP + FMN + H+ → FAD + Diphosphate  (cytosol)
   Genes: NP_764504.1

110. Dihydroorotic acid (menaquinone-8)
   (S)-Dihydroorotate + Menaquinone 8 → Menaquinol 8 + Orotate  (cytosol)
   Genes: NP_765687.1

111. Glycine-cleavage complex, EC 1.8.1.4
   NAD+ + Dihydrolipolprotein H2S2X → H+ + NADH + Lipoylprotein S2X  (cytosol)
   Genes: NP_764349.1 or NP_764754.1

112. GTP cyclohydrolase I, EC 3.5.4.16
   GTP + H2O → 2-Amino-4-hydroxy-6-(erythro-1,2,3-trihydroxypropyl)dihydropteridine triphosphate + Formate + H+  (cytosol)
   Genes: NP_763892.1 or NP_764065.1

113. Alkaline phosphatase  Dihydroneopterin, EC 3.1.3.1
   2-Amino-4-hydroxy-6-(erythro-1,2,3-trihydroxypropyl)dihydropteridine triphosphate + 3 H2O → Dihydroneopterin + 2 H+ + 3 Phosphate  (cytosol)
   Genes: NP_765752.1

114. Dihydroneopterin aldolase reversible, EC 4.1.2.25
   Dihydroneopterin ⇌ 6-hydroxymethyl dihydropterin + Glycolaldehyde  (cytosol)
   Genes: NP_765823.1

115. 6-hydroxymethyl-dihydropterin pyrophosphokinase, EC 2.7.6.3
   6-hydroxymethyl dihydropterin + ATP → 6-hydroxymethyl-dihydropterin pyrophosphate + AMP + H+  (cytosol)
   Genes: NP_765822.1

116. 6-pyruvoyltetrahydropterin synthase, EC 4.2.3.12
   2-Amino-4-hydroxy-6-(erythro-1,2,3-trihydroxypropyl)dihydropteridine triphosphate → 6-Pyruvoyl-5,6,7,8-tetrahydropterin + Inorganic triphosphate  (cytosol)
   Genes: NP_764041.1

117. 6-carboxy-5,6,7,8-tetrahydropterin synthase, EC 4.1.2.50
   2-Amino-4-hydroxy-6-(erythro-1,2,3-trihydroxypropyl)dihydropteridine triphosphate + H2O → Acetaldehyde + 6-carboxy-5,6,7,8-tetrahydropterin + H+ + Inorganic triphosphate  (cytosol)
   Genes: NP_764041.1

118. Aldehyde dehydrogenase (acetaldehyde, NAD), EC 1.2.1.3, 1.2.1.5
   Acetaldehyde + H2O + NAD+ → Acetate + 2 H+ + NADH  (cytosol)
   Genes: NP_765158.1 and NP_765626.1

119. GTP cyclohydrolase II
   GTP + 3 H2O → Formate + 2 H+ + Diphosphate + 2 5 Diamino 6 hydroxy 4 5 phosphoribosylamino pyrimidine  (cytosol)
   Genes: NP_764994.1

120. Diaminohydroxyphosphoribosylaminopyrimidine deaminase
   H+ + H2O + 2 5 Diamino 6 hydroxy 4 5 phosphoribosylamino pyrimidine → 5-Amino-6-(5'-phosphoribosylamino)uracil + Ammonium  (cytosol)
   Genes: NP_764996.1

121. 5-amino-6-(5-phosphoribosylamino)uracil reductase, EC 1.1.1.193
   5-Amino-6-(5'-phosphoribosylamino)uracil + H+ + NADPH → 5-Amino-6-(5'-phosphoribitylamino)uracil + NADP+  (cytosol)
   Genes: NP_764993.1 and NP_764995.1

122. Pyrimidine phosphatase, EC 3.1.3.-, 3.1.3.104
   5-Amino-6-(5'-phosphoribitylamino)uracil + H2O → 4-(1-D-Ribitylamino)-5-aminouracil + Phosphate  (cytosol)
   Genes: NP_764993.1 and NP_764995.1

123. Isochorismate synthase, EC 5.4.4.2
   Chorismate ⇌ Isochorismate  (cytosol)
   Genes: NP_764298.1

124. 2-succinyl-6-hydroxy-2,4-cyclohexadiene 1-carboxylate synthase
   Isochorismate + Succinate semialdehyde-thiamin diphosphate anion → 2-Succinyl-6-hydroxy-2,4-cyclohexadiene-1-carboxylate + Pyruvate + Thiamine diphosphate + H+  (cytosol)
   Genes: NP_764299.1

125. 3-hydroxy-myristoyl-ACP synthesis
   Dodecanoyl-ACP (n-C12:0ACP) + Malonyl-[acyl-carrier protein] + NADPH → (R)-3-Hydroxytetradecanoyl-[acyl-carrier protein] + Acyl carrier protein + CO2 + NADP+  (cytosol)
   Genes: (NP_764232.1 and NP_764233.1 and NP_764461.1) or (NP_764232.1 and NP_764233.1 and NP_765587.1) or (NP_764232.1 and NP_764233.1 and NP_765780.1)

126. 3-hydroxyacyl-[acyl-carrier-protein] dehydratase (n-C14:0), EC 2.3.1.-, 2.3.1.85, 2.3.1.86, 4.2.1.59, 4.2.1.61
   (R)-3-Hydroxytetradecanoyl-[acyl-carrier protein] + 582 H+ → H2O + Trans-Tetradec-2-enoyl-[acyl-carrier protein]  (cytosol)
   Genes: NP_765252.1

127. Malonyl-ACP decarboxylase, EC 2.3.1.-, 4.1.1.87
   Malonyl-[acyl-carrier protein] → Acetyl-ACP + CO2  (cytosol)
   Genes: NP_764233.1

128. Beta-ketoacyl-ACP synthase, EC 2.3.1.-, 2.3.1.179, 2.3.1.180, 2.3.1.41, 2.3.1.85, 2.3.1.86
   Acetyl-ACP + 2 H+ + Malonyl-[acyl-carrier protein] → Acyl carrier protein + Acetoacetyl-ACP + CO2  (cytosol)
   Genes: NP_764232.1 and NP_764233.1

129. Mannose-6-phosphate isomerase, EC 5.3.1.8
   D-Mannose 6-phosphate ⇌ D-Fructose 6-phosphate  (cytosol)
   Genes: NP_765298.1 or NP_765784.1

130. NAD kinase, EC 2.7.1.23
   ATP + NAD+ → ADP + H+ + NADP+  (cytosol)
   Genes: NP_764251.1

131. Octanoate non-lipoylated apo domain ligase
   ATP + H+ + Octanoate (n-C8:0) → AMP + Octanoate (protein bound) + Diphosphate  (cytosol)
   Genes: NP_764283.1

132. Pyruvate dehydrogenase (dihydrolipoamide dehydrogenase) reversible, EC 1.8.1.-, 1.8.1.4
   NAD+ + Dihydrolipoamide → H+ + NADH + Lipoamide  (cytosol)
   Genes: NP_764349.1 or NP_764754.1

133. Pyridoxine 5-phosphate phosphatase, EC 3.1.3.74
   H2O + Pyridoxine 5'-phosphate → Phosphate + Pyridoxine  (cytosol)
   Genes: NP_764176.1 or NP_764225.1

134. Phosphomethylpyrimidine kinase, EC 2.7.4.7
   4-Amino-2-methyl-5-phosphomethylpyrimidine + ATP + H+ → 2-Methyl-4-amino-5-hydroxymethylpyrimidine diphosphate + ADP  (cytosol)
   Genes: NP_763904.1 or NP_765247.1

135. Succinate-semialdehyde dehydrogenase (NADP), EC 1.2.1.16, 1.2.1.79
   H2O + NADP+ + Succinic semialdehyde → 2 H+ + NADPH + Succinate  (cytosol)
   Genes: NP_765275.1

136. Thiaminase, EC 3.5.99.2
   H2O + Thiamin → 4-Amino-5-hydroxymethyl-2-methylpyrimidine + 4-Methyl-5-(2-hydroxyethyl)-thiazole  (cytosol)
   Genes: NP_765248.1

137. Hydroxyethylthiazole kinase, EC 2.7.1.50
   4-Methyl-5-(2-hydroxyethyl)-thiazole + ATP → 4-Methyl-5-(2-phosphoethyl)-thiazole + ADP + H+  (cytosol)
   Genes: NP_765246.1

138. Uridylate kinase (dUMP), EC 2.7.4.13, 2.7.4.4, 2.7.4.9
   ATP + DUMP ⇌ ADP + DUDP  (cytosol)
   Genes: NP_764489.1

139. 6-carboxyhexanoate-CoA ligase, EC 6.2.1.14
   Pimelate + ATP + CoA → Diphosphate + AMP + Pimeloyl-CoA  (cytosol)
   Genes: NP_763737.1

140. Pyridoxal kinase, EC 2.7.1.35
   Pyridoxal + ATP → ADP + H+ + Pyridoxal 5'-phosphate  (cytosol)
   Genes: NP_763904.1

141. CTP synthase (glutamine), EC 6.3.4.2
   ATP + L-Glutamine + H2O + UTP → ADP + CTP + L-Glutamate + 2 H+ + Phosphate  (cytosol)
   Genes: NP_765280.1

142. Glutaminase, EC 1.4.7.1, 3.5.1.38, 6.3.4.2, 6.3.5.2, 6.3.5.5, 6.3.5.4, 3.5.1.2, 1.4.1.13, 4.3.3.6
   L-Glutamine + H2O → L-Glutamate + Ammonium  (cytosol)
   Genes: NP_764434.1

143. 3-Oxo-glutaryl-[ACP] methyl ester dehydratase, EC 4.2.1.59
   3-Hydroxyglutaryl-[acyl-carrier protein] methyl ester → Enoylglutaryl-[acyl-carrier protein] methyl ester + H2O  (cytosol)
   Genes: NP_765252.1

144. Glutaminase, EC 1.4.7.1, 3.5.1.38, 6.3.4.2, 6.3.5.2, 6.3.5.5, 6.3.5.4, 3.5.1.2, 1.4.1.13, 4.3.3.6
   L-Glutamine + H2O → L-Glutamate + Ammonium  (periplasm)
   Genes: NP_765280.1

145. Pyridoxal 5-phosphate synthase, EC 4.3.3.6
   Glyceraldehyde 3-phosphate + L-Glutamine + D-Ribulose 5-phosphate → L-Glutamate + H+ + 3 H2O + Phosphate + Pyridoxal 5'-phosphate  (cytosol)
   Genes: NP_765817.1

Genes: NP_765252.1, NP_763715.1, NP_763879.1, NP_764512.1, NP_764045.1, NP_764044.1, NP_765357.1, NP_765148.1, NP_763571.1, NP_765752.1, NP_765158.1, NP_765626.1, NP_764191.1, NP_764748.1, NP_764860.1, NP_764043.1, NP_764603.1, NP_764604.1, NP_764993.1, NP_764995.1, NP_764431.1, NP_765401.1, NP_764433.1, NP_764434.1, NP_765396.1, NP_765402.1, NP_765280.1, NP_765613.1, NP_764994.1, NP_764674.1, NP_764893.1, NP_764296.1, NP_765823.1, NP_765687.1, NP_764432.1, NP_764996.1, NP_765824.1, NP_764920.1, NP_765564.1, NP_765697.1, NP_765067.1, NP_764504.1, NP_764316.1, NP_764897.1, NP_765103.1, NP_764349.1, NP_764754.1, NP_765265.1, NP_764902.1, NP_763845.1, NP_763892.1, NP_764065.1, NP_765246.1, NP_764900.1, NP_765822.1, NP_764164.1, NP_764189.1, NP_764298.1, NP_763873.1, NP_764267.1, NP_764232.1, NP_764233.1, NP_863215.1, NP_764461.1, NP_765587.1, NP_765780.1, NP_764172.1, NP_765298.1, NP_765784.1, NP_765013.1, NP_765696.1, NP_765403.1, NP_765399.1, NP_764865.1, NP_765616.1, NP_764963.1, NP_764251.1, NP_765151.1, NP_765152.1, NP_764835.1, NP_764301.1, NP_764283.1, NP_764436.1, NP_765695.1, NP_763632.1, NP_764346.1, NP_764347.1, NP_764348.1, NP_764176.1, NP_764225.1, NP_763904.1, NP_765247.1, NP_764849.1, NP_765283.1, NP_764898.1, NP_764442.1, NP_764379.1, NP_764299.1, NP_765732.1, NP_765534.1, NP_765275.1, NP_765019.1, NP_765018.1, NP_765404.1, NP_765614.1, NP_765248.1, NP_765245.1, NP_765612.1, NP_765615.1, NP_765531.1, NP_765733.1, NP_764899.1, NP_764489.1, NP_763734.1, NP_763735.1, NP_763736.1, NP_763737.1, NP_764300.1, NP_764041.1, NP_764713.1, NP_765817.1